Enzyme: MAPK12
Species: Mus musculus
Database: iPTMnet
Note: the organism is that of the substrates

Substrates (phosphorylation sites) (1):
- Atf2 (activating transcription factor 2): T53 (UniProt); PMID 17242355
